MNXR204398: reaction in the MetaNetX namespace

Reaction: CMP (MNXM1103302) + 2 H(+) (MNXM1) + 1,2-di-(9Z-hexadecenoyl)-sn-glycero-3-phosphate (MNXM66504) = CDP-1,2-di-(9Z-hexadecenoyl)-sn-glycerol (MNXM1371750) + H2O (WATER)
Mass and charge balanced.
Compounds:
- CMP (MNXM1103302; chebi:60377), C9H12N3O8P, charge -2, SMILES NC1=NC(=O)N([C@@H]2O[C@H](COP(=O)([O-])[O-])[C@@H](O)[C@H]2O)C=C1
- H(+) (MNXM1; mnx:PROTON), H, charge 1, SMILES [H+]
- 1,2-di-(9Z-hexadecenoyl)-sn-glycero-3-phosphate (MNXM66504; chebi:74695), C35H63O8P, charge -2, SMILES CCCCCC/C=C\CCCCCCCC(=O)OC[C@H](COP(=O)([O-])[O-])OC(=O)CCCCCCC/C=C\CCCCCC
- CDP-1,2-di-(9Z-hexadecenoyl)-sn-glycerol (MNXM1371750; slm:000741671), C44H75N3O15P2, charge -2, SMILES CCCCCC/C=C\CCCCCCCC(=O)OC[C@H](COP(=O)([O-])OP(=O)([O-])OC[C@H]1O[C@@H](N2C=CC(N)=NC2=O)[C@H](O)[C@@H]1O)OC(=O)CCCCCCC/C=C\CCCCCC
- H2O (WATER; mnx:WATER), H2O, charge 0, SMILES [H]O[H]

The same reaction in each source database:
- VMH CDAPPA161: Water + CDP-1,2-dihexadec-9-enoylglycerol => 2 h + CMP + 1,2-dihexadec-9-enoyl-sn-glycerol 3-phosphate
